Organism: Homo sapiens

Steps (the source gives no order; links and order are inferred where one step's product is used by another):

Step 1.
PLC-gamma (PLCG1) → PLC-gamma (PLCG1) {active}
Catalyst: G-alpha-q (GNAQ)
Leads to: step 2

Step 2.
PIP2 → IP3 + DAG
Catalyst: PLC-gamma (PLCG1) {active}
Leads to: step 11, step 3

Step 3. Transport
calcium → calcium [cytoplasm]
Catalyst: IP3
Leads to: step 11, step 4

Step 4. Complex assembly
CaM + calcium [cytoplasm] → CaM/Ca ++
Where:
  CaM = any of Similar to CaM1, Similar to CaM2, CaM1, CaM2 (CAMK2B), CaM3, Similar to CaM3
  CaM/Ca ++ = complex of CaM, calcium
Leads to: step 5, step 10

Step 5.
Calcineurin → Calcineurin {active}
Catalyst: CaM/Ca ++
Where:
  Calcineurin = complex of Calcineurin A alpha (PPP3CA), Calcineurin A gamma (PPP3CC), Calcineurin A beta (PPP3CB)
  Calcineurin {active} = complex of Calcineurin A alpha (PPP3CA), Calcineurin A gamma (PPP3CC), Calcineurin A beta (PPP3CB)
Leads to: step 6

Step 6.
NFATc → NFATc {active} [cytoplasm]
Catalyst: Calcineurin {active}
Inhibited by: ciclosporin (jp14) | tacrolimus
Where:
  NFATc = any of NFATC1
  NFATc {active} = any of NFATC1
Leads to: step 7

Step 7. Transport
NFATc {active} [cytoplasm] → NFATc {active} [nucleus]
Leads to: step 8

Step 8.
SP1/SP3 → SP1/SP3 {active}
Location: nucleus
Catalyst: NFATc {active}
Where:
  SP1/SP3 = complex of SP3, SP1
  SP1/SP3 {active} = complex of SP3, SP1
Leads to: step 9

Step 9. Gene expression
Product: p21 (CDKN1A)
Positive regulators: SP1/SP3 {active} [nucleus]

Step 10. Complex assembly
CaM/Ca ++ + MARCKS → Ca++/CaM/MARCKS
Where:
  Ca++/CaM/MARCKS = complex of calcium, MARCKS, CaM

Step 11.
PKC → PKC {active}
Catalyst: calcium [cytoplasm] | DAG
Where:
  PKC = any of PKC-alpha (PRKCA), PKC-beta (PRKCB)
  PKC {active} = any of PKC-alpha (PRKCA), PKC-beta (PRKCB)
Leads to: step 12

Step 12.
MARCKS → MARCKS {inactive}
Catalyst: PKC {active}

Members (13): CAMK2B, CDKN1A, GNAQ, MARCKS, NFATC1, PLCG1, PPP3CA, PPP3CB, PPP3CC, PRKCA, PRKCB, SP1, SP3

Pathway: effects of calcineurin in keratinocyte differentiation
BioCarta (as imported by the Pathway Interaction Database) calcineurinpathway